Organism: Homo sapiens

Regulation collected from pathway and interaction resources:
Binding partners, no direction known: AMFR [HINT, IntAct; PMID 21343306, 22119785]; ERLIN1 [HINT, IntAct; PMID 19240031, 22119785, 33961781, 30021884]; TMUB1 [HINT, IntAct; PMID 21343306, 33961781]

Intercellular roles and location: intracellular, transmembrane

Target: ERLIN2
Identifier: O94905
Protein name: Erlin-2